Encephalopathy, Subacute Necrotizing, Infantile
Organism: Homo sapiens
Source: DisGeNet, disease

Members (18):
1. BCS1L, COX10, COX15, ECHS1, FOXRED1, NDUFA10, NDUFA12, NDUFA2, NDUFA9, NDUFAF2, NDUFAF6, NDUFS3, NDUFS4, NDUFS7, NDUFS8, SDHA, SURF1, TACO1